Pathway figure: NOTCH signaling pathway in giant cell arteritis
Paper: Cellular Signaling Pathways in Medium and Large Vessel Vasculitis. Ryu Watanabe, et al. Front Immunol. 2020;11:587089. PMC7544845, F5
Candidate Homo sapiens genes, from OCR of the figure and alias matching: CD4, NOTCH1, CD28, HES1

Caption: The NOTCH signaling pathway in giant cell arteritis. A signature abnormality of CD4+ T cells in GCA is the aberrant expression of the NOTCH1 receptor. NOTCH1+ CD4+ T cells engage the JAGGED1 ligand on the surface of microvascular endothelial cells. Vascular endothelial growth factor (VEGF) in the circulation functions as the JAGGED1 inducer. Via HES1, the NOTCH signaling pathway activates the mechanistic target of rapamycin complex 1 (mTORC1). Persistent NOTCH signaling promotes T cell proliferation, invasion of CD4+ T cells into the vessel wall, upregulation of the metabolic program and differentiation into cytokine-producing effector cells.
